TAF9
Organism: Homo sapiens

Complexes listed under this subunit:
- TAF6 x4, TAF5 x4, TAF9 x4 [PDB; PDB:6f3t]
- TAF4, TAF6, TAF10, TAF5, TAF12, TAF9, TAF8 [PDB; PDB:7egg]
- TAF4, TAF6 x2, TAF10, TAF5, TAF12, TAF9, TAF2, TAF8 [PDB; PDB:6mzc]
- STAGA core complex: SUPT3H, TAF9, KAT2A [CORUM, Compleat; PMID 9726987]
- TAF4, TBP, TAF6, TAF10, TAF5, TAF13, TAF11, TAF12, TAF9, TAF3 [PDB; PDB:7egf]
- TFIID subcomplex: TAF4, TAF6, TAF5, TAF12, TAF9 [CORUM, Compleat; PMID 16895980]
- TAF4, TBP, TAF1, TAF6, TAF10, TAF5, TAF13, TAF11, TAF12, TAF9, TAF3 [PDB; PDB:6mzd]
- pre-snoRNP complex: NOP56, TAF9, ZNHIT6, PIH1D1, NUFIP1, NOP58 [Compleat; PMID 17636026]
- PCAF complex: TADA2A, TAF10, TAF12, TAF9, KAT2B, TRRAP [Compleat; PMID 9674425, 9885574, 18669648]
- TFIID complex: TAF4, TBP, TAF1, TAF6, TAF10, TAF5, TAF11, TAF9, TAF2 [CORUM, Compleat; PMID 9836642]
- TAF4, TBP, TAF1, TAF6 x2, GTF2A1, GTF2A2, TAF10, TAF5, TAF7, TAF12, TAF9, TAF2, TAF8 [PDB; PDB:6mzm]
- TFIID complex: TAF4, TBP, TAF1, TAF6, TAF5, TAF11, TAF12, TAF9, TAF2 [CORUM, Compleat; PMID 16895980]
- TFIID complex: TAF4, TBP, TAF1, TAF6, TAF10, TAF5, TAF11, TAF7, TAF12, TAF9 [CORUM, Compleat; PMID 8663456]
- ATXN7, SUPT3H, TAF5L, SUPT7L, TAF10, SF3B3, TAF12, TAF9, SUPT20H, TADA1, SF3B5, TRRAP, TAF6L [PDB; PDB:8h7g]
- STAGA: TADA2A, SUPT3H, TADA3, TAF5L, SUPT7L, TAF10, TAF12, TAF9, KAT2A, TADA1, SAP130, USP22, TRRAP, TAF6L [SPIKE]
- TFIID complex: TAF4, TBP, TAF1, TAF6, TAF10, TAF5, TAF13, TAF11, TAF7, TAF12, TAF9, TAF15 [CORUM, Compleat; PMID 8890175]
- TFIID complex: TAF4, TBP, TAF1, TAF6, TAF10, TAF5, TAF13, TAF11, TAF7, TAF12, TAF9 [CORUM, Compleat; PMID 9603525, 7729427]
- TFIID-beta complex: TAF4, TBP, TAF1, TAF6, TAF10, TAF5, TAF13, TAF11, TAF7, TAF12, TAF9, TAF2 [CORUM, Compleat; PMID 10591645]
- TFIID-beta complex: TAF4, TBP, TAF1, TAF6, TAF10, TAF5, TAF13, TAF11, TAF7, TAF12, TAF9, TAF9B [CORUM, Compleat; PMID 15899866]
- TFIID complex: TAF4, TBP, TAF1, TAF6, TAF10, TAF5, TAF11, TAF7, TAF12, TAF9, TAF2, TAF8, TAF1L, TAF9B [Compleat; PMID 10438527]
- TAF4-TFIID: TAF4, TBP, TAF1, TAF6, TAF10, TAF5, TAF13, TAF11, TAF7, TAF12, TAF9, TAF3, TAF2, TAF8, TAF9B [Compleat; PMID 18206971]
- STAGA complex: SUPT3H, TADA3, TAF5L, SUPT7L, TAF10, SF3B3, TAF12, TAF9, KAT2A, TADA1, TRRAP, TAF6L [CORUM, Compleat; PMID 11564863]
- Transcription initiation factor complex (TAF5, TAF6, TAF9, TAF11, TBP): TBP, TAF6, TAF5, TAF11, TAF9 [CORUM, Compleat; PMID 9045704]
- STAGA complex: SUPT3H, TADA3, TAF5L, SUPT7L, TAF10, TAF12, TAF9, TADA2B, KAT2A, TADA1, SAP130, TRRAP, TAF6L [Compleat; PMID 11564863]
- STAGA complex: ATXN7, SUPT3H, TADA3, TAF5L, SUPT7L, TAF10, SF3B3, TAF12, TAF9, KAT2A, TADA1, TRRAP, TAF6L [CORUM, Compleat; PMID 15115762]
- TFIID complex, B-cell specific: TAF4, TBP, TAF1, TAF6, TAF10, TAF5, TAF13, TAF11, TAF7, TAF12, TAF9, TAF4B [CORUM, Compleat; PMID 8858156]
- TAF4b-TFIID: TAF4, TBP, TAF1, TAF6, TAF10, TAF5, TAF13, TAF11, TAF7, TAF12, TAF9, TAF3, TAF2, TAF8, TAF4B, TAF9B [Compleat; PMID 18206971]
- DA complex: TAF4, TBP, TAF1, TAF6, GTF2A1, GTF2A2, TAF10, TAF5, TAF13, TAF11, TAF7, TAF12, TAF9, TAF3, TAF2 [CORUM, Compleat; PMID 2247058]
- GCN5-TRRAP histone acetyltransferase complex: SUPT3H, TADA3, TAF5L, BRCA1, MSH2, MSH6, TAF10, TAF9, KAT2A, TRRAP [CORUM, Compleat; PMID 16260778]
- DAB complex: TAF4, TBP, TAF1, TAF6, GTF2A1, GTF2A2, GTF2B, TAF10, TAF5, TAF13, TAF11, TAF7, TAF12, TAF9, TAF3, TAF2 [CORUM, Compleat; PMID 2247058]
- TAF4 x2, TBP, TAF1, TAF6 x2, GTF2A1, GTF2A2, TAF10 x2, TAF5 x2, TAF13, TAF11, TAF7, TAF12 x2, TAF9 x2, TAF3, TAF2, TAF8 [PDB; PDB:7egd, PDB:7egi, PDB:7egj]
- transcription factor TFTC complex: TAF4, SUPT3H, TADA3, TAF5L, TAF6, TAF10, TAF5, TAF7, TAF12, TAF9, TAF2, KAT2A, TAF9B, TRRAP [Compleat; PMID 9603525, 15899866, 10373431]
- SAGA complex: ATXN7, SUPT3H, TADA3, TAF5L, SUPT7L, TAF10, ATXN7L3, TAF1A, TAF12, TAF9, TAF2, TAF8, TADA2B, SUPT20H, KAT2A, KAT2B, TADA1, SGF29, ENY2, USP22, TRRAP, TAF6L [SIGNOR]
- STAGA: ATXN7, SUPT3H, TADA3, TAF5L, SUPT7L, TAF10, ATXN7L3, TAF12, TAF9, KAT2A, TADA1, SGF29, SAP130, ENY2, USP22, TRRAP, TAF6L [Compleat; PMID 18206973, 18206972, 11564863, 15932940]
- PCAF complex: TADA2A, SUPT3H, TADA3, TAF5L, TAF10, TAF12, TAF9, KAT2B, TRRAP, TAF6L [CORUM, Compleat, ComplexPortal, SPIKE; PMID 9885574, 17694077, 14755292, 9674425, 9880483, 10637607]
- STAGA complex, SPT3-linked: ATXN7, SUPT3H, TADA3, TAF5L, SUPT7L, TAF10, ATXN7L3, TAF12, TAF9, TADA2B, SUPT20H, KAT2A, TADA1, SGF29, SAP130, ENY2, USP22, TRRAP, TAF6L [CORUM; PMID 18838386]
- SAGA complex, GCN5-linked: SUPT3H, TADA3, TAF5L, SUPT7L, ADA, TAF10, ATXN7L3, TAF12, TAF9, ATXN7L2, TADA2B, SUPT20H, KAT2A, SGF29, TAF9B, ATXN7L1, USP22, TRRAP, TAF6L [CORUM; PMID 26468280]
- transcription factor TFIID complex: TAF4, TAF5L, YEATS4, TBP, TAF1, TAF6, TBPL1, TAF10, TAF5, TAF13, TAF11, TAF7, TAF12, TAF9, TAF7L, TAF2, TBPL2, TAF8, TAF1L, TAF4B, TAF9B, TAF6L [Compleat; PMID 15448131]
- DAB: TAF4, TBP, TAF1, TAF6, GTF2A1, GTF2A2, GTF2B, TAF10, TAF5, TAF13, TAF11, TAF7, TAF12, TAF9, TAF3, TAF2, TAF4B, TAF15, TAF9B [Compleat; PMID 8262073, 11438666, 8758937, 7824954, 8858156, 2247058, 8942982]
- TFTC: TAF4, ATXN7, SUPT3H, TADA3, TAF5L, TAF6, TAF10, ATXN7L3, TAF5, TAF7, TAF12, TAF9, TAF2, KAT2A, SAP130, ENY2, USP22, TRRAP [Compleat; PMID 15115762, 10373431, 11406595, 9603525, 18206972, 18206973, 12601814]
- TFTC complex (TATA-binding protein-free TAF-II-containing complex): TAF4, ATXN7, SUPT3H, TADA3, TAF5L, TAF6, TAF10, SF3B3, TAF5, TAF13, TAF7, TAF12, TAF9, TAF2, KAT2A, TRRAP, TAF6L [CORUM, Compleat; PMID 10591645]
- TFTC complex (TATA-binding protein-free TAF-II-containing complex): TAF4, ATXN7, SUPT3H, TADA3, TAF5L, TAF6, TAF10, SF3B3, TAF5, TAF7, TAF12, TAF9, TAF2, KAT2A, TAF9B, TRRAP, TAF6L [CORUM, Compleat; PMID 15899866]
- SLIK (SAGA-like) complex: CHD1, CHD2, ATXN7, TADA2A, SUPT3H, TADA3, TAF5L, TAF6, BPTF, CHD3, TAF10, LAPTM5, CHD4, TAF5, TAF12, TAF9, USP51, TADA2B, KAT2A, KAT2B, TADA1, CECR2, TAF9B, USP22, TRRAP, USP3, TAF6L [Compleat; PMID 14563679]
- TFTC complex (TATA-binding protein-free TAF-II-containing complex): TAF4, ATXN7, SUPT3H, TADA3, TAF5L, TAF6, TAF10, SF3B3, TAF5, TAF7, TAF12, TAF9, TAF2, KAT2A, TRRAP, TAF6L [CORUM, Compleat; PMID 12601814, 15115762, 9603525, 10373431]
- TFIID: TAF4, TBP, TAF1, TAF6, TAF10, TAF5, TAF13, TAF11, TAF7, TAF12, TAF9, TAF3, TAF2, TAF4B, TAF15, TAF9B [Compleat; PMID 8262073, 11438666, 8758937, 7824954, 8858156, 2363050, 7729427, 7680771, 11395415, 7923369, 8890175, 8942982, 10721692]
- TFIID: TAF4, BRD4, TAF5L, YEATS4, TBP, TAF1, BRD2, TAF6, TBPL1, EP300, TAF10, BRD3, TAF5, TAF13, TAF11, TAF7, TAF12, TAF9, BRDT, TAF7L, TAF2, TBPL2, TAF8, TAF1L, TAF4B, CREBBP, TAF9B, TAF6L [Compleat; PMID 8962109, 10788514, 10783167, 11295558]
- SAGA complex: CHD1, CHD2, ATXN7, TADA2A, SUPT3H, TADA3, TAF5L, TAF6, BPTF, CHD3, TAF10, LAPTM5, CHD4, ATXN7L3, TAF5, TAF12, TAF9, USP51, TADA2B, KAT2A, KAT2B, TADA1, SGF29, CECR2, TAF9B, ENY2, USP22, TRRAP, USP3, TAF6L [Compleat; PMID 15506919]
- TFTC histone acetylation complex: TAF4, ATXN7, SUPT3H, TADA3, TAF5L, TAF6, TAF10, ATXN7L3, TAF5, TAF7, TAF12, TAF9, TAF2, KAT2A, ENY2, USP22, TRRAP [ComplexPortal; PMID 15115762, 33004486, 10373431, 11406595, 9603525, 14755292, 18206972, 10591645; PDB:1h3o]
- transcription factor TFIID complex: TAF4, EDF1, TP53, TBP, TAF1, TAF6, TAF10, TAF5, TAF13, TAF11, TAF7, TAF12, TAF9, TAF7L, TAF3, TAF2, TAF8, TAF1L, TAF4B, TAF9B [Compleat; PMID 9695952, 11438666, 9418870, 8625415, 7729427, 15053879, 14580349, 15899866, 10409744, 12040021]
- HT_SC_Cluster10: TAF4, ATXN7, TADA2A, SUPT3H, TADA3, TAF5L, TBP, TAF1, TAF6, TBPL1, BPTF, TAF10, LAPTM5, ATXN7L3, TAF5, TAF13, TAF11, TAF7, TAF12, TAF9, TAF7L, TBPL2, USP51, TADA2B, TAF1L, TAF4B, KAT2A, KAT2B, TADA1, SGF29, CECR2, TAF9B, USP22, TRRAP, USP3, TAF6L [Compleat]
- TFIID: TAF4 x2, TBP, TAF1, TAF6 x2, TAF10, TAF5 x2, TAF13, TAF11, TAF7, TAF12 x2, TAF9 x2, TAF3, TAF2, TAF8 [ComplexPortal, PDB, SIGNOR; PMID 25586196, 12237304, 9695952, 23292512, 16531235, 25412659, 14755292, 19308322, 23332750, 27007846; PDB:1BH8, PDB:4wv4, PDB:4rgw, PDB:6mzl, PDB:1H3O, PDB:6MZC, PDB:7ege, PDB:1BH9]
- General transcription factor complex TFIID, TAF4B variant: TBP, TAF1, TAF6 x2, TAF10, TAF5 x2, TAF13, TAF11, TAF7, TAF12 x2, TAF9 x2, TAF3, TAF2, TAF8, TAF4B x2 [ComplexPortal; PMID 25586196, 12237304, 9695952, 23292512, 16531235, 25412659, 14755292, 19308322, 23332750, 27007846; PDB:1BH8, PDB:4wv4, PDB:4rgw, PDB:1BH9]
- SAGA complex, KAT2B variant: ATXN7, SUPT3H, TADA3, TAF5L, SUPT7L, TAF10, ATXN7L3, SF3B3, TAF12, TAF9, TADA2B, SUPT20H, KAT2B, TADA1, SGF29, SF3B5, ENY2, USP22, TRRAP, TAF6L [ComplexPortal; PMID 15115762, 18250150, 33004486, 19114550, 11564863, 18936164, 32140746, 14755292, 28964624, 25111486, 18206972, 27185460, 34112237, 32616828]
- SAGA complex, KAT2A variant: ATXN7, SUPT3H, TADA3, TAF5L, SUPT7L, TAF10, ATXN7L3, SF3B3, TAF12, TAF9, TADA2B, SUPT20H, KAT2A, TADA1, SGF29, SF3B5, ENY2, USP22, TRRAP, TAF6L [ComplexPortal; PMID 15115762, 18250150, 33004486, 19114550, 11564863, 18936164, 32140746, 14755292, 28964624, 25111486, 18206972, 27185460, 34112237, 32616828]